EC 3.5.4.10, IMP cyclohydrolase (SABIO-RK enzyme)
Other names: IMP 1,2-hydrolase (decyclizing); inosinicase; inosinate cyclohydrolase
Class: Hydrolases > Acting on carbon-nitrogen bonds, other than peptide bonds > In cyclic amidines

Reactions measured:
- 1-(5'-Phosphoribosyl)-5-formamido-4-imidazolecarboxamide <-> H2O + IMP